MNXR204742: reaction in the MetaNetX namespace

Reaction: 2,6,9-dodecatrienoylcoa = 3,6,9-dodecatrienoylcoa
Mass and charge balanced.

The same reaction in each source database:
- VMH FAOXC123m: 3,6,9-dodecatrienoylcoa => 2,6,9-dodecatrienoylcoa
- VMH FAOXC123x: 3,6,9-dodecatrienoylcoa => 2,6,9-dodecatrienoylcoa
